MNXR174772: monosaccharide-transporting ATPase

Reaction: alpha-D-xylulofuranose [side 1] + H(+) [side 1] + ADP [side 1] + phosphate [side 1] = alpha-D-xylulofuranose [side 2] + ATP [side 1] + H2O [side 1]
Mass and charge balanced. Transport between compartments.
EC numbers: 3.6.3.17 (Transferred entry: 7.5.2.8)

The same reaction in each source database:
- ModelSEED rxn18452 (monosaccharide-transporting ATPase; 3.6.3.17-RXN.ce.metaexp.D-XYLULOSE_D-XYLULOSE; ATP phosphohydrolase (monosaccharide-importing)): H2O [inside] + ATP [inside] + D-Lyxulose [outside] = ADP [inside] + Phosphate [inside] + H+ [inside] + D-Lyxulose [inside]
